# p2y purinergic
Organism: Homo sapiens
Source: HGNC, functional category of intercellular communication
Parent category: receptor

Members (8):
P2RY1, P2RY11, P2RY12, P2RY13, P2RY14, P2RY2, P2RY4, P2RY6